Increase, Transforming growth factor-beta signaling
Key event 1271, AOP-Wiki

Level of organisation: Molecular
Upstream events: Inactivation of PPARγ; Increase, Steatohepatitis; Increase, Inflammation
Downstream events: Increase, Inflammation; Increase, Hepatic stellate cell activation; Epithelial Mesenchymal Transition

Part of:
- Peroxisome proliferator-activated receptors γ inactivation leading to lung fibrosis (AOP 206, as key event)
- Increased 11β-Hydroxysteroid dehydrogenase type 1 activity leading to MASLD progression via insulin resistance-associated mitochondrial dysfunction (AOP 624, as key event)
- Increased 11β-Hydroxysteroid dehydrogenase type 1 activity leading to MASLD progression via insulin resistance-associated oxidative stress (AOP 625, as key event)
- Increased 11β-Hydroxysteroid dehydrogenase type 1 activity leading to MASLD progression via insulin resistance-associated endoplasmic reticulum stress (AOP 626, as key event)
- Increased 11β-Hydroxysteroid dehydrogenase type 1 activity leading to MASLD progression via lipogenesis-associated mitochondrial dysfunction (AOP 627, as key event)
- Increased 11β-Hydroxysteroid dehydrogenase type 1 activity leading to MASLD progression via lipogenesis-associated oxidative stress (AOP 628, as key event)
- Increased 11β-Hydroxysteroid dehydrogenase type 1 activity leading to MASLD progression via lipogenesis-associated endoplasmic reticulum stress (AOP 629, as key event)
- Activation of Transient Receptor Potential A1 (TRPA1) Leading to Pulmonary Fibrosis (AOP 655, as key event)